CATSPER1+CATSPERB
Organism: Homo sapiens

Ligands in cell-cell communication lists:
Progesterone (made or released through HSD3B1): listed by CellChatDB v2, CellPhoneDB v5; Progesterone signalling; non-protein signaling; Signaling by Progesterone; ligand-receptor
HSD3B1 (3 beta-hydroxysteroid dehydrogenase/Delta 5-->4-isomerase type 1): listed by OmniPath ligrecextra